perfluorooctane sulfonic acid (part 1 of 4)
Homo sapiens, Comparative Toxicogenomics Database, MeSH C076994

Perfluorooctane sulfonic acid results in decreased expression of mRNA:
- AASS, ABCA1, ABCA6, ABCA8, ABCB10, ABCB11, ABCG5, ABHD13, ACTR6, ADAM9, ADGRG2, ADH1B, ADRA1A, AGBL2, AGL, AHI1, AKAP11, AKAP9, AKR1C8, AKR7L, ALCAM, ANGPTL3, ANKRD18A, ANKRD26, ANO5, ANP32E, ANXA10, AP1AR, ARAP2, ARHGAP12, ARHGAP29, ARHGAP33, ARHGAP42, ARHGAP5, ARID4A, ARL5B, ASH1L, ATF2, ATOSA, ATP11C, ATP8A1, ATRX, ATXN3, BCAS2, BCHE, BCLAF3, BDP1, BIRC2, BIRC3, BLID, BLTP1, BLTP3B, BLZF1, BMPR2, BOD1L1, BTAF1, C1GALT1C1, C2CD4A, CALD1, CAPZA2, CASP8AP2, CBX3P9, CCDC110, CCDC112, CCDC14, CCDC158, CCDC186, CCDC68, CCDC82, CCDC88A, CCNC, CCP110, CD2AP, CD46, CD58, CDC42BPA, CENPC, CENPQ, CEP120, CEP135, CEP162, CEP290, CEP57, CEP70, CEP83, CFAP44, CFAP69, CFHR3, CHD1, CHD9, CHM, CHST9, CIRSR, CLDN1, CLEC2B, CLGN, CLK1, CLK4, CLTRN, CMAHP, CNTN3, CNTRL, COL27A1, COMMD8, CP, CPED1, CPNE8, CREBZF, CRYBG3, CRYZ, CWC22, CWC27, CXCL10, CYP3A5, CYP7A1, DCLRE1A, DCPH1, DEK, DENND1B, DEPDC7, DHX29, DICER1, DLG1, DMTF1, DNAJB14, DNAJC13, DNAJC21, DNAJC3, DSG1, DYNC2LI1, DZIP3, ECHDC1, ECT2, EDEM3, EEA1, EEIG2, EMBP1, EMC2, ENKUR, ENPP4, EPM2AIP1, EPPK1, ERBIN, ERGIC2, ERRFI1, ERVK13-1, ESCO1, ESF1, ETAA1, EVI5 (PMID 27153767)
- F11, F13B, FAM133B, FAM153B, FAM8A1, FAM91A1, FCHO2, FGD4, FGL2, FKBP5, FLACC1, FMR1, FNDC3A, FOXN2, FRA10AC1, FYB2, G2E3, GALNT3, GBP3, GBP5, GCC2, GEN1, GGH, GMFB, GOLGA4, GOLGB1, GOLIM4, GOLM2, GPR180, GRAMD1C, GRB14, GXYLT1, HAT1, HECA, HECTD2, HERC2P2, HLTF, HMGN5, HNRNPDL, HNRNPH1, HOOK1, HPGD, HULC, HYCC1, IBTK, IDI1, IFI44, IFIH1, IFT81, IGIP, IKBIP, IL33, IL6ST, IMMP1L, INO80D, IPMK, IQGAP2, ITGAV, ITPRID2, ITSN2, JAK2, JMJD1C, JRKL, KAT2B, KCNE1, KCNT2, KCTD3, KHDC4, KIAA1586, KIDINS220, KIF21A, KIF5B, KLF9, KLRA1P, KRCC1, KRIT1, KTN1, LACC1, LARP4, LARP7, LGR4, LIG4, LIN7C, LINC00844, LINC00939, LINC01018, LMAN1, LMBRD2, LRAT, LRRC40, LRRC58, LRRCC1, LRRK2, LTN1, LUC7L3, LYSMD3, MALAT1, MALT1, MAN1A2, MANEA, MAP3K21, MBIP, MBNL1, MEG3, MEIS1, METTL15, MFN1, MIB1, MICU2, MICU3, MIER1, MIS18BP1, MLXIPL, MME, MOB3B, MON2, MPDZ, MPHOSPH10, MPP7, MST1L, MST1P2, MTX3, MYRIP, N4BP2, NABP1, NADK2, NAMPT, NAT2, NBPF12, NDUFA5, NEAT1, NECTIN3, NEDD4, NEK1, NEK7, NEMF, NET1, NIN, NINL, NIPBL, NKTR, NOP58, NRBP2, NRIP1, NUCB2, NUDT12, ODR4, OFD1, OR10J6P, OSBPL8 (PMID 27153767)
- OXR1, PARP14, PAXBP1, PCM1, PCMTD1, PDCD10, PDE3B, PDE8A, PDIK1L, PHC3, PHF20L1, PHF3, PHF6, PHIP, PI4K2B, PIK3C2G, PIK3R1, PIKFYVE, PMS1, PNISR, PNN, POLI, POLK, POLR2K, POSTN, PPIG, PPIL4, PPP4R4, PPWD1, PRKCI, PRPF38B, PRRG4, PURPL, PUS7L, PWWP3B, PYROXD1, RAB11FIP2, RAB27B, RAB30-DT, RAD50, RALGAPA1, RANBP2, RASA2, RB1CC1, RBM26, RECQL, REEP3, REL, RESF1, REV3L, RGS1, RIDA, RIF1, RIMOC1, RLF, RMDN2, RMI1, ROCK1, ROCK2, RSRC2, SAMD9, SAMD9L, SAMSN1, SC5D, SCFD1, SCML1, SCOC, SCP2, SCYL2, SEC62, SECISBP2L, SELENOP, SENP6, SENP7, SERINC1, SF3B1, SF3B6, SHPRH, SKIC3, SKIL, SLC17A4, SLC17A9, SLC22A25, SLC25A36, SLC25A46, SLC2A13, SLC35A3, SLC38A4, SLC39A10, SLCO4C1, SMARCAD1, SMC2, SMC3, SMC5, SMC6, SMCHD1, SMG1, SMIM30, SNRNP48, SNX10, SNX16, SNX2, SNX4, SOS1, SOS2, SP3, SREK1, SRGAP2B, SRP9, SRSF11, SSB, SSPOP, SSX2IP, STAG2, STK33, STRN3, STXBP3, STYX, SULT1B1, SULT1E1, SUZ12, SWT1, TAT, TBK1, TCEAL9, TCIM, TDO2, TDRD15, TEAD1, TENT4B, TET2, TEX30, TEX9, TGDS, THOC2, TLK1, TMEM123, TMEM263, TMEM47, TMF1, TMTC3, TMX1, TNFSF10, TNRC6A, TRAPPC8, TRIM2, TRIM29, TRIP11, TRIQK, TRMT11 (PMID 27153767)
- TRPM7, TTC33, TTLL7, TTPA, TUT7, TVP23B, TWF1, UACA, UBE2D1, UBL3, UBLCP1, UFL1, UFM1, UGGT2, UGT2B10, UPF2, UPF3B, USP15, USP16, USP25, USP38, USP47, UVSSA, VPS13A, VPS13C, VPS50, WASHC4, WHAMMP2, WSB1, XAF1, XIST, XRN1, YES1, YOD1, YTHDC2, ZBTB11, ZBTB20, ZBTB41, ZC3H15, ZDBF2, ZDHHC17, ZEB1, ZFC3H1, ZFHX4, ZFP14, ZFYVE16, ZKSCAN8, ZNF121, ZNF138, ZNF141, ZNF146, ZNF224, ZNF254, ZNF260, ZNF267, ZNF277, ZNF292, ZNF300, ZNF302, ZNF326, ZNF345, ZNF354B, ZNF354C, ZNF37A, ZNF37BP, ZNF418, ZNF441, ZNF449, ZNF501, ZNF510, ZNF540, ZNF563, ZNF569, ZNF638, ZNF644, ZNF680, ZNF684, ZNF770, ZNF83, ZNF84, ZNF845, ZNF92, ZRANB2, ZUP1 (PMID 27153767)
- ACACB, ACVRL1, ADA, ADAM7, ADGRG3, ADORA2A, AFDN-DT, AKNA, ANKAR, ANKS1B, AP1G2, AP5Z1, APRT, ARHGAP4, ARHGEF19, ARHGEF9, ARL16, ASXL1, ATP1A1, BAIAP3, BRPF1, BTN3A1, C1QTNF6, C3orf18, C3orf36, CAPN10, CARD11, CBLB, CCAR2, CCDC69, CD22, CD3E, CDC37L1, CEP78, CIITA, CLUH, CLYBL, CMTM1, CNTNAP3B, CRTC3, CTBP1, CTPS2, CTSW, CXXC5, CYB5B, DCHS1, DENND1C, DGLUCY, DIS3L, DNAJC24, DVL1, DVL3, EEF1D, EEF1G, EEF2, EFNA4, EIF3D, ENGASE, ENO3, EPCAM, EPHB4, ERMP1, F3, FAM168A, FASTK, FBRS, FBXO32, FBXO41, FBXW7, FUS, GATAD2A, GFAP, GJA10, GLI1, NOP53, GPR22, GPX8, HDAC7, HEXD, HMGA1, HNRNPUL2, HRAS, IDH3B, IGHD, IL27, INO80E, INPPL1, INTS7, ITGAD, ITGAL, ITGB7, KAT6B, KCNJ1, KCNN4, KRTAP5-8, LAT, LEMD1, LGALS9C, LRRC23, LRRC47, LTB, MAP3K14, MAP4K1, MAZ, MCRIP1, METTL4, MPRIP, MTFP1, MZB1, NCOR2, NFATC1, NFATC3, NFKBIE, NISCH, NLRC5, NOL6, NSUN2, NT5C, NUBP2, NUDCD3, ODF2, P2RY8, PACS2, PAFAH1B3, PAX8, PCSK4, PIK3C2B, PLXNB2, PLXND1, POLR3H, POLRMT, PPM1G, PPP1R12C, PPP1R14B, PRKD2, PRMT5, PRPF3, PRPF6, PRSS36, PYGM, QARS1, RAB11FIP4, RABL6, RASGRP2, RBBP4, RBM14, RBM41, RIOX1, RPL10L, RPL13 (PMID 25812627)
- RPL28, RPL3, RPL8, RPLP0, RPS2, RPS2P32, RPUSD4, S100G, SBF1, SCRN2, SENP3, SEPTIN9, SERAC1, SETBP1, SFI1, SFMBT2, SGPL1, SLC25A13, SLC25A29, SLC25A6, SLC37A1, SMAD3, SMPD2, SPG7, SSR2, STAB1, STUM, SUN2, SUPT16H, SURF6, SUSD4, SYTL2, TAP1, TBC1D10C, TCEA3, TCHP, TELO2, TGIF2, THOP1, TMEM138, TRIM65, TRPV6, TYK2, TYSND1, UBE2Q1, ULK3, URM1, VILL, VPS37B, VWC2L, WASH2P, WIZ, WNT10B, YTHDC1, ZAP70, ZC3H4, ZFYVE28, ZGPAT, ZGRF1, ZKSCAN5, ZMAT1, ZNF136, ZNF337, ZNF609, ZNF614, ZNF615, ZNF629, ZNF850, ZNRF4, ZPLD1, ZRSR2, ZSCAN21 (PMID 25812627)
- ABAT, ABCC6P2, ACSF2, ACSS2, ADH1A, ADH4, ADH6, AFM, ALDH8A1, ALDOB, ALPP, APBA1, APOA2, AQP9, ARRDC3, ART4, BRINP1, CASP14, CDC20B, CPM, CYB561A3, CYP2E1, DAB1, DBP, DGAT2, DIO1, EBP, ELMO1, ELOVL6, FADS1, FASN, FDPS, FETUB, FMO5, G0S2, G6PC1, GADD45G, GBP7, GPAM, GPD1, HAO2, HEG1, HJV, HMGCS1, HSD17B13, INSIG1, ITGB8, KDR, LINC00460, LINC02348, LINC02499, LSS, MCTP1, MGP, MSMO1, MTSS2, MVD, OPRPN, OTC, PGLYRP2, PID1, PKLR, PLCXD1, PPP1R3B, PRG4, PRSS23, RANBP3L, RGCC, RUNX2, S100A8, SAT1, SERPINA7, SERPIND1, SLC22A1, SLC22A10, SLC2A2, SLC6A1, SPP2, STC1, SYT7, THRSP, TM7SF2, TNFRSF11B, TP53INP2, TUBB2A, WHR1 (PMID 32588087)
- ABCC1, ABCC2, ABCC5, ATM, BAK1, CCR1, CCR3, CD163, CDH1, CGA, CGB3, CTNNB1, CYP11A1, CYP4A22, DSC2, ERVFRD-1, ERVW-1, FABP1, FASLG, GCM1, HMOX1, HSPA5, IL1A, ITGA6, NFE2L2, NFKB1, NFKBIA, NOS2, NOS3, PCNA, PGF, PPARA, PPARD, PPARG, SLC19A2, SLC19A3, SLC27A4, SLC2A1, SLC30A1, SLC38A1, SLC38A2, SLC5A6, SLC6A4, SLC6A6, TGFB1, TGFBR1, TNF, VEGFA, VEGFB (PMID 32790152)
- AHNAK2, ALDH3A1, ATXN2L, CCL20, CES1P1, CSF3, CXCL1, CXCL3, D2HGDH, FN1, GDA, H3C8, HSD17B2, IRF2BP1, KRT17, LAMB3, LAMC2, LINC02015, MIR205HG, MT-RNR1, MT-RNR2, MTRNR2L12, MYO1B, MT-ND3, PLXNA2, S100A9, S100P, SF3A2, SLC39A8, SMTN, SOD2, ZC3H12A (PMID 38568856)
- ABCC3, ABCG8, ACAT2, APOA1, APOE, BAAT, CYP27A1, HMGCR, HNF4A, LDLR, NPC1L1, NR0B2, NR1H3, NR1H4, NR1I2, SCARB1, SLCO1B1, SQLE, SREBF1, SREBF2, SULT2A1, UGT2B4, UGT2B7, VLDLR (PMID 32253466)
- AHSG, CYP4F2, CYP51A1, DHCR24, DHCR7, FDFT1, GNMT, HGF, MVK, NSDHL, PDE11A-AS1, PI3, PNPLA3, SLC16A10, SLC22A19, SLC38A3, SLC6A12, SMAD3-DT, SOD2-OT1 (PMID 36864359)
- ALOX15, CCL2, CCL7, CCR4, CCR7, CXCL2, CXCL8, IL1R1, MMP2, MMP9, SNAI1 (PMID 32219433)
- DNMT1, DNMT3A, DNMT3B, SIRT1, SIRT3 (PMID 31508952)
- CYP17A1, CYP21A2, HSD17B1, HSD17B4 (PMID 23074026)
- DPPA5, KLF4, NANOG, SOX2 (PMID 37834465)
- CYP2C19, CYP3A4, UGT1A1 (PMID 31809754)
- ACADL, HSD3B2 (PMID 38199259)
- ARG1, CPS1 (PMID 21723365)
- CYP2B6, HMGCS2 (PMID 38117326)
- DKK1, HES1 (PMID 28011154)
- RAG1, RAG2 (PMID 36326898)
- BCL2 (PMID 19468714)
- RACK1 (PMID 36113621)
- SLC25A34 (PMID 23567314)

Perfluorooctane sulfonic acid results in increased expression of mRNA:
- AADACL2, ACP1, ACTR10, ADAMTS20, APLF, ARG1, ARHGAP44, ARL4A, ARMC10, ASF1A, ATP1A2, ATP5F1E, DMAC2L, ATP6V0E1, B4GALT5, BCO1, C1D, C20orf203, CA6, CBLN4, CCDC28A, CD300LG, CDKN2C, CETN2, CHMP3, CILP, CLSPN, CLVS1, CMAS, CNBD1, COX20, COX7A2L, CR1L, CRIPT, CRISPLD1, CSNK1A1P1, CSTL1, DDR2, DLG2, DNAI7, DPH3, DRC8, DUSP13B, EIF3J, EMBP1, EMX2OS, ETFBKMT, ZBED11, FAT1, FBLL1, FBXL4, FBXO39, FGFR1OP2, FOLH1B, GABARAPL2, GHITM, GNGT1, GOLPH3L, GRM5, GUSBP10, HAUS4, HAVCR1, HCRTR2, HEPACAM2, HNRNPLL, HOXD8, HSPG2, HTRA3, IFNA10, IFT20, IGLV6-57, IGSF11, ISCU, ITGA2, IZUMO2, KCNS3, KRT24, LAMTOR5, LINC00301, LINC00506, LRRC28, LRRC71, LRRK1, LY6S-AS1, MAGEA8, MARVELD3, MATN3, MCF2L2, MCMDC2, MLLT3, MMP8, MRPS15, MYRFL, NAA30, NCKAP1, NDUFA5, NDUFB6, NEXMIF, NGB, NOL7, NOX3, NOXRED1, NPL, NT5C3A, NXF2, OR5AK2, OSGIN1, PBLD, PCDHA1, PCDHA11, PCDHB15, PCTP, PIGY, PKD2L2, PLD1, PLS3, PRAME, PSRC1, PTGR1, PTH1R, QNG1, RAB3IP, RASL11A, REXO2, RFESD, RGCC, RGMB, RHOXF2B, RNASE2CP, RNASE3, ROR2, RTF2, SCN1A, SERTAD4, SETMAR, SLC22A4, SLC7A9, SNTN, SNX4, SPX, STKLD1, STON2, STX18, TAS2R50, TBPL1, THNSL1, THOC7, TMEM117, TMEM272, TNFSF15 (PMID 25812627)
- TPBG, TPD52L3, TRIML2, TRMT1L, TRPC1, TTC28-AS1, UQCR11, USP6, VCF2, VSTM2B, WBP4, WNT5A, YAE1, ZNF770, ZP1 (PMID 25812627)
- ACADS, ACOT7, ACSF3, AKR1B10, ALDOA, ANKRD2, APRT, ASPG, B4GALT2, BLVRB, BRMS1, C19orf48P, CCL3, CCN1, CCN2, CCND1, CTNND2, CYP2C8, CYP4A11, CYP4A22, DMKN, DUSP1, EGR1, EPHA4, EPHX1, EXO1, FAH, FOS, GDF15, GET3, GIPC1, GPX3, HMGCS2, HMOX1, HSD17B10, ID3, IER2, IER3, INAVA, KIF17, KRT7, KRT80, KRT8P10, KRT8P32, KRT8P36, KRT8P45, LSP1, LY6E, MCAT, MCRIP2, MRPL54, MRPS18A, MRPS2, NPAS1, NPPB, NUAK2, PDZK1IP1, PGD, PKM, PLK2, PRAMEF10, PSMB6, RHOD, NR4A2, RPL13P12, RPL8, RPS2P46, RPS5, RRAD, RUVBL2, SLC25A47, SLC29A3, TIMM50, TKT, TPX2, TRAIP, TRIM16L, VMO1 (PMID 27153767)
- ABCG2, ADGRF5, ADGRG1, ALPK2, ASNS, CHAC1, CLGN, CREB3L3, CYP2B7P, DCLK1, DEFB1, DUSP9, ELF3, ERICH5, FLVCR2, GPRC5B, IGFBP6, KLF11, KRT4, PCK1, PHGDH, PLIN1, PLIN4, PSAT1, RARRES1, RND3, SDSL, SERPINA6, SLC1A4, SLC1A5, SLC27A2, SLC3A2, SLC7A1, SLC7A11, SLCO2A1, SOX9, TMEM178B, TRIM31, YARS1 (PMID 32588087)
- AARS1, AIMP2, ANGPTL4, ATF3, ATF4, CARS1, CFL1P1, DDIT3, EPRS1, EXOSC1, EXOSC5, EXOSC8, FABP4, FARSB, GARS1, HERPUD1, LAMA4, LARS1, MARS1, NARS1, NCBP2, PPA1, RASD2, SLC36A4, SLC37A2, SLC38A1, SLC38A2, SLC6A15, SLC6A6, SLC6A9, SLC7A5, TARS1, VARS1, WARS1 (PMID 36864359)
- AGXT2, APP, CIAO2A, CIDEC, COMT, CRP, CXCL1, CYP2A6, CYP7A1, DSG2, EEF1G, FGB, FGFR2, FGG, FMO5, GCLM, GGH, GSTA2, GSTA5, HP, IGFBP1, MLLT11, SAA1, SERPINE1, SLC10A1, SLC1A2, SLC22A1, SULT1B1, TNFSF10, TRIB3, UGT2B7 (PMID 33772556)
- ABCB4, ALAS1, APOA2, CPT1A, FABP1, GK, HADHA, HSD17B4, MBL2, PLIN2, POR (PMID 23567314)
- ABCA1, ABCB11, ALDH1A1, CYP2B6, CYP2C19, CYP3A4, NR0B2, PCK2, PDK4, PHKA2 (PMID 21723365)
- ACOT2, BDH2, CD36, GSTM3, MTTP, NFE2L2, NQO1, SLCO1B1, SOD1, SULT2A1 (PMID 35337807)
- ESR1, ICAM1, IL1B, IL6, NOS3, PPARG, PTGS2, SELP (PMID 22269386)
- ALYREF, CD14, CLPTM1L, DHRS3, FBXO32, GNAS, SYT8 (PMID 38568856)
- CYP11A1, CYP11B2, CYP19A1, HMGCR, HSD3B2, STAR (PMID 23074026)
- CASP3, CYCS, JUN, MAPK8, NOX4 (PMID 36988283)
- ABCG1, SLC51B, UGT1A1 (PMID 32253466)
- BAD, ELF2A, LMBRD1 (PMID 32790152)
- ANXA10, CCL20 (PMID 38117326)
- CASP9, TP53 (PMID 19468714)
- CYP11B1, MC2R (PMID 25765474)
- LEP, LPL (PMID 28011154)
- BAX (PMID 22976841)
- CEBPA (PMID 26548598)
- ISL1 (PMID 34134420)
- MIR155 (PMID 26844784)
- PPARA (PMID 28558994)
- PTPN11 (PMID 27572461)
- SESN2 (PMID 38199259)
- TFF1 (PMID 33111528)

Perfluorooctane sulfonic acid affects the expression of mRNA:
- ALPL, BGLAP, BMP2, CEBPA, CTNNB1, DLX5, FOXO1, HOXA2, LEP, LIF, LPL, NFATC1, PPARG, SPARC, SPP1, TNFRSF11B, TNFSF11 (PMID 30738844)
- CD14, CPT2, CREB3L3, GRHL1, HADHA, IGFBP1, LRRC31, PEX11A, PLIN1, POR, SH3BGRL2, SLC27A2 (PMID 36864359)
- ABCB11, SLC10A1 (PMID 32253466)
- ANGPTL4, TXNIP (PMID 23567314)
- CYP1A2 (PMID 31809754)

Perfluorooctane sulfonic acid results in increased expression of protein:
- AZU1, CCL3, CEACAM8, CTSL, FABP4, FABP6, GH1, IL1R2, IL4R, MEPE, MERTK, MPO (PMID 38758093)
- GMPS, H2AC1, IARS2, LASP1, MYC, PAF1, PSAT1, RPL39P5, RRBP1, SF3B5, SRSF9, TP53 (PMID 24301089)
- CYCS, JUN, NOX4 (PMID 36988283)
- BAX (PMID 26844784)
- CDK4 (PMID 29063134)
- CDK6 (PMID 32700164)
- NANOG (PMID 27153767)

Perfluorooctane sulfonic acid results in decreased expression of protein:
- ATP5PD, EIF4G2, HNRNPC, HUWE1, POLR1C, RPL21, UBQLN1 (PMID 24301089)
- DNMT1, DNMT3A, DNMT3B, SIRT1, SIRT3 (PMID 31508952)
- BCL2, HMOX1, NQO1 (PMID 26844784)
- CDKN1A, CDKN1B, TP53 (PMID 29063134)
- CBLIF (PMID 38758093)
- CYP7A1 (PMID 32253466)
- HGF (PMID 32916415)
- HNF4A (PMID 27153767)
- OCLN (PMID 32700164)
- RACK1 (PMID 36113621)
- SERPINA7 (PMID 19750101)
- TJP1 (PMID 36106993)

Perfluorooctane sulfonic acid results in decreased activity of protein:
- ABCB1, ABCC1, ABCC4, ABCG2 (PMID 24014645)
- CYP1A2, CYP2C19, CYP3A4 (PMID 31809754)
- FLT1, FLT4, TEK (PMID 21251949)
- CYP2D6, CYP2E1 (PMID 35121066)
- HSD11B1 (PMID 22178014)
- HSD11B2 (PMID 36878351)
- HSD17B3 (PMID 20619251)
- SLC22A11 (PMID 38761188)
- SRD5A1 (PMID 38574835)
- TPO (PMID 21809831)

Perfluorooctane sulfonic acid results in increased activity of protein:
- CASP3, CASP9 (PMID 22976841)
- CAT, GSR (PMID 19468714)
- FOXO3, PGR (PMID 27589886)
- NR1I2 (PMID 28115241)
- PPARA (PMID 15071170)
- PPARG (PMID 24998974)

Perfluorooctane sulfonic acid results in decreased secretion of protein:
- IFNG, IL10, IL4 (PMID 21075133)
- CCL2, CCL7 (PMID 32219433)
- TSHB (PMID 29488882)

Perfluorooctane sulfonic acid affects the expression of protein:
- BPIFB1, CLUL1, NCAM1 (PMID 38537583)
- BGLAP (PMID 30738844)
- CDH5 (PMID 33677611)

Perfluorooctane sulfonic acid results in increased phosphorylation of protein:
- MAPK1, MAPK3 (PMID 32700164)
- MAPK8 (PMID 36988283)
- PRKD1 (PMID 36106993)
- PXN (PMID 27572461)

Perfluorooctane sulfonic acid affects the methylation of gene:
- AXIN1 (PMID 28011154)
- HPSE2 (PMID 35266797)

Perfluorooctane sulfonic acid results in increased cleavage of protein:
- CASP3, PARP1 (PMID 26844784)

Perfluorooctane sulfonic acid results in decreased expression of:
- HSD11B1 (PMID 27288094)
- MIR128-1 (PMID 40350013)

Perfluorooctane sulfonic acid results in increased secretion of protein:
- IGF1 (PMID 31923581)
- TSHB (PMID 27219111)

Perfluorooctane sulfonic acid binds to protein:
- PPARG (PMID 35752307)
- THRA (PMID 24819616)

Perfluorooctane sulfonic acid affects the localization of protein:
- CYCS (PMID 34006824)

Perfluorooctane sulfonic acid affects the methylation of 5' UTR:
- DKK1 (PMID 28011154)

Perfluorooctane sulfonic acid affects the methylation of exon:
- DKK1 (PMID 28011154)

Perfluorooctane sulfonic acid affects the methylation of promoter:
- DKK1 (PMID 28011154)

Interactions in context:
- [perfluorooctane sulfonic acid co-treated with perfluorooctanoic acid co-treated with perfluoro-n-nonanoic acid co-treated with perfluorohexanesulfonic acid] results in decreased expression of ACAT2 mRNA (PMID 38117326)
- [perfluorooctanoic acid co-treated with perfluorooctane sulfonic acid co-treated with perfluorohexanesulfonic acid] results in increased expression of ACOT12 mRNA (PMID 38603627)
- PPARA protein inhibits the reaction [perfluorooctane sulfonic acid results in increased expression of ACOX1 mRNA] (PMID 34861291)
- [perfluorooctane sulfonic acid co-treated with perfluorooctanoic acid co-treated with perfluorohexanesulfonic acid] results in decreased expression of ADH4 mRNA (PMID 38117326)
- [perfluorooctane sulfonic acid co-treated with perfluorooctanoic acid co-treated with perfluoro-n-nonanoic acid co-treated with perfluorohexanesulfonic acid] results in decreased expression of ADH4 mRNA (PMID 38117326)
- AIM2 gene mutant form inhibits the reaction [perfluorooctane sulfonic acid results in increased activity of CASP1 protein] (PMID 34006824)
- AIM2 gene mutant form inhibits the reaction [perfluorooctane sulfonic acid results in increased secretion of IL1B protein] (PMID 34006824)
- AIM2 gene mutant form results in decreased susceptibility to perfluorooctane sulfonic acid (PMID 34006824)
- perfluorooctane sulfonic acid promotes the reaction [BAX protein binds to BAK1 protein] (PMID 34006824)
- Cannabidiol inhibits the reaction [perfluorooctane sulfonic acid results in increased expression of BAX mRNA] (PMID 36988283)
- Cannabidiol inhibits the reaction [perfluorooctane sulfonic acid results in increased expression of BAX protein] (PMID 36988283)
- MIR155 mRNA promotes the reaction [perfluorooctane sulfonic acid results in increased expression of BAX protein] (PMID 26844784)
- perfluorooctane sulfonic acid promotes the reaction [BAX protein binds to PPID protein] (PMID 34006824)
- [perfluorooctane sulfonic acid results in increased phosphorylation of and results in increased activity of MAPK8 protein] which affects the localization of BAX protein (PMID 34006824)
- Acetylcysteine inhibits the reaction [perfluorooctane sulfonic acid results in decreased expression of BCL2 mRNA] (PMID 22976841)
- Cannabidiol inhibits the reaction [perfluorooctane sulfonic acid results in decreased expression of BCL2 mRNA] (PMID 36988283)
- Cannabidiol inhibits the reaction [perfluorooctane sulfonic acid results in decreased expression of BCL2 protein] (PMID 36988283)
- MIR155 mRNA promotes the reaction [perfluorooctane sulfonic acid results in decreased expression of BCL2 protein] (PMID 26844784)
- DKK1 protein affects the reaction [perfluorooctane sulfonic acid affects the expression of BGLAP mRNA] (PMID 30738844)
- Lithium Chloride affects the reaction [perfluorooctane sulfonic acid affects the expression of BGLAP mRNA] (PMID 30738844)
- [perfluorooctanoic acid co-treated with perfluorooctane sulfonic acid co-treated with perfluorohexanesulfonic acid] results in increased expression of CACNA1F mRNA (PMID 38603627)
- 3-methyladenine inhibits the reaction [perfluorooctane sulfonic acid results in increased activity of CASP3 protein] (PMID 27413105)
- acetovanillone inhibits the reaction [perfluorooctane sulfonic acid results in increased cleavage of CASP3 mRNA] (PMID 36988283)
- Cannabidiol inhibits the reaction [perfluorooctane sulfonic acid results in increased cleavage of CASP3 mRNA] (PMID 36988283)
- Cannabidiol inhibits the reaction [perfluorooctane sulfonic acid results in increased expression of CASP3 mRNA] (PMID 36988283)
- MIR155 mRNA promotes the reaction [perfluorooctane sulfonic acid results in increased cleavage of CASP3 protein] (PMID 26844784)
- CAT protein inhibits the reaction [perfluorooctane sulfonic acid results in increased expression of MIR155 mRNA] (PMID 26844784)
- [perfluorooctane sulfonic acid co-treated with perfluorooctanoic acid co-treated with perfluoro-n-nonanoic acid co-treated with perfluorohexanesulfonic acid] results in increased expression of CCL20 mRNA (PMID 38117326)
- perfluorooctane sulfonic acid results in increased expression of and affects the localization of CCND1 protein (PMID 32700164)
- CD36 protein results in increased uptake of perfluorooctane sulfonic acid (PMID 35380827)
- Mifepristone inhibits the reaction [[perfluorooctane sulfonic acid co-treated with Lipopolysaccharides] results in decreased expression of CD86 protein] (PMID 36113621)
- [perfluorooctane sulfonic acid co-treated with Lipopolysaccharides] results in decreased expression of CD86 protein (PMID 36113621)
- perfluorooctane sulfonic acid inhibits the reaction [Colforsin results in increased expression of CGA protein] (PMID 33144174)
- perfluorooctane sulfonic acid inhibits the reaction [Colforsin results in increased expression of CGB7 mRNA] (PMID 33144174)
- [perfluorooctanoic acid co-treated with perfluorooctane sulfonic acid co-treated with perfluorohexanesulfonic acid] results in decreased expression of CLEC18A mRNA (PMID 38603627)
- [perfluorooctane sulfonic acid co-treated with perfluorooctanoic acid co-treated with perfluorohexanesulfonic acid] results in increased expression of CPT1A mRNA (PMID 38117326)
- [perfluorooctane sulfonic acid co-treated with perfluorooctanoic acid co-treated with perfluoro-n-nonanoic acid co-treated with perfluorohexanesulfonic acid] results in increased expression of CPT1A mRNA (PMID 38117326)
- [perfluorooctane sulfonic acid co-treated with Colforsin] results in increased expression of CRH mRNA (PMID 33144174)
- [perfluorooctanoic acid co-treated with perfluorooctane sulfonic acid co-treated with perfluorohexanesulfonic acid] results in decreased expression of CRYBB3 mRNA (PMID 38603627)
- [perfluorooctanoic acid co-treated with perfluorooctane sulfonic acid co-treated with perfluorohexanesulfonic acid] results in increased expression of CT70 mRNA (PMID 38603627)
- Mifepristone inhibits the reaction [[perfluorooctane sulfonic acid co-treated with Lipopolysaccharides] results in decreased expression of CXCL8 protein] (PMID 36113621)
- [perfluorooctane sulfonic acid co-treated with Lipopolysaccharides] results in decreased expression of CXCL8 protein (PMID 36113621)
- perfluorooctane sulfonic acid inhibits the reaction [Lipopolysaccharides results in increased expression of CXCL8 mRNA] (PMID 21075133)
- perfluorooctane sulfonic acid inhibits the reaction [Lipopolysaccharides results in increased secretion of CXCL8 protein] (PMID 21075133)
- [perfluorooctanoic acid co-treated with perfluorooctane sulfonic acid co-treated with perfluorohexanesulfonic acid] results in decreased expression of CXCL9 mRNA (PMID 38603627)
- acetovanillone inhibits the reaction [perfluorooctane sulfonic acid results in increased expression of CYCS protein] (PMID 36988283)
- Cannabidiol inhibits the reaction [perfluorooctane sulfonic acid results in increased expression of CYCS mRNA] (PMID 36988283)
- Cannabidiol inhibits the reaction [perfluorooctane sulfonic acid results in increased expression of CYCS protein] (PMID 36988283)
- [Tetrachlorodibenzodioxin co-treated with 3,4,5,3',4'-pentachlorobiphenyl co-treated with 2,4,5,2',4',5'-hexachlorobiphenyl co-treated with perfluorooctane sulfonic acid co-treated with hexabromocyclododecane co-treated with 2,2',4,4'-tetrabromodiphenyl ether co-treated with tributyltin co-treated with methylmercuric chloride] results in increased expression of CYP11B1 mRNA (PMID 25765474)
- [Tetrachlorodibenzodioxin co-treated with 3,4,5,3',4'-pentachlorobiphenyl co-treated with 2,4,5,2',4',5'-hexachlorobiphenyl co-treated with perfluorooctane sulfonic acid] results in increased expression of CYP11B1 mRNA (PMID 25765474)
- [Tetrachlorodibenzodioxin co-treated with 3,4,5,3',4'-pentachlorobiphenyl co-treated with 2,4,5,2',4',5'-hexachlorobiphenyl co-treated with perfluorooctane sulfonic acid co-treated with hexabromocyclododecane co-treated with 2,2',4,4'-tetrabromodiphenyl ether co-treated with tributyltin co-treated with methylmercuric chloride] results in increased expression of CYP11B2 mRNA (PMID 25765474)
- [Tetrachlorodibenzodioxin co-treated with 3,4,5,3',4'-pentachlorobiphenyl co-treated with 2,4,5,2',4',5'-hexachlorobiphenyl co-treated with perfluorooctane sulfonic acid] results in increased expression of CYP11B2 mRNA (PMID 25765474)
- [CYP17A1 gene SNP affects the susceptibility to perfluorooctane sulfonic acid] which affects the abundance of Androstenedione (PMID 34536543)
- [CYP17A1 gene SNP affects the susceptibility to perfluorooctane sulfonic acid] which affects the abundance of Testosterone (PMID 34536543)
- [bisphenol A co-treated with 2,4,5,2',4',5'-hexachlorobiphenyl co-treated with Benzo(a)pyrene co-treated with perfluorooctane sulfonic acid] results in decreased expression of CYP19A1 protein (PMID 34929288)
- [bisphenol A co-treated with 2,4,5,2',4',5'-hexachlorobiphenyl co-treated with Benzo(a)pyrene co-treated with perfluorooctane sulfonic acid] results in increased expression of CYP19A1 mRNA (PMID 34929288)
